Glycine and Serine Metabolism in Escherichia coli UMNK88
Subsystem of iUMNK88_1353, a genome-scale metabolic model of Escherichia coli UMNK88. It holds 14 reactions and 14 genes.

1. D-serine dehydrogenase (DSERDHr)
   NADP+ + D-Serine <-> 2-Aminomalonate semialdehyde + H+ + NADPH  (cytosol)
   Genes: UMNK88_1966

2. L-serine dehydrogenase (LSERDHr), EC 1.1.1.276
   NADP+ + L-Serine <-> 2-Aminomalonate semialdehyde + H+ + NADPH  (cytosol)
   Genes: UMNK88_1966

3. Glycerate kinase (GLYCK2), EC 2.7.1.31, 2.7.1.165
   ATP + (R)-Glycerate -> D-Glycerate 2-phosphate + ADP + H+  (cytosol)
   Genes: UMNK88_3880

4. N-methyltryptophan oxidase (MTRPOX), EC 1.5.3.2
   N-Methyltryptophan + H2O + O2 -> Formaldehyde + Hydrogen peroxide + L-Tryptophan  (cytosol)
   Genes: UMNK88_1326

5. Phosphoglycerate dehydrogenase (PGCD), EC 1.1.1.95
   3-Phospho-D-glycerate + NAD+ -> 3-Phosphohydroxypyruvate + H+ + NADH  (cytosol)
   Genes: UMNK88_3607

6. Phosphoserine transaminase (PSERT), EC 2.6.1.52
   3-Phosphohydroxypyruvate + L-Glutamate -> 2-Oxoglutarate + O-Phospho-L-serine  (cytosol)
   Genes: serC [UMNK88_1059]

7. Phosphoserine phosphatase (L-serine) (PSP_L), EC 3.1.3.3
   H2O + O-Phospho-L-serine -> Phosphate + L-Serine  (cytosol)
   Genes: serB [UMNK88_5307]

8. Glycine hydroxymethyltransferase, reversible (GHMT2r), EC 2.1.2.1
   L-Serine + 5,6,7,8-Tetrahydrofolate <-> Glycine + H2O + 5,10-Methylenetetrahydrofolate  (cytosol)
   Genes: UMNK88_3204

9. Glycine C-acetyltransferase (GLYAT), EC 2.3.1.29, 2.3.1.37
   Acetyl-CoA + Glycine <-> L-2-Amino-3-oxobutanoate + CoA  (cytosol)
   Genes: kbl [UMNK88_4404]

10. L-serine deaminase (SERD_L), EC 4.3.1.15, 4.3.1.19, 4.3.1.17
   L-Serine -> Ammonium + Pyruvate  (cytosol)
   Genes: UMNK88_3867 or sdaA [UMNK88_2284] or sdaA [UMNK88_2284] or tnaA [UMNK88_4517]

11. Phospho-L-serine phosphatase (periplasmic) (PSP_Lpp), EC 3.1.3.3
   H2O + O-Phospho-L-serine -> Phosphate + L-Serine  (periplasm)
   Genes: UMNK88_4913

12. Sarcosine oxidase (SARCOX), EC 1.5.3.1
   H2O + O2 + Sarcosine -> Formaldehyde + Glycine + Hydrogen peroxide  (cytosol)
   Genes: UMNK88_1326

13. D-serine deaminase (SERD_D), EC 4.3.1.18
   D-Serine -> Ammonium + Pyruvate  (cytosol)
   Genes: dsdA [UMNK88_2964]

14. L-threonine dehydrogenase (THRD), EC 1.1.1.103
   NAD+ + L-Threonine -> L-2-Amino-3-oxobutanoate + H+ + NADH  (cytosol)
   Genes: tdh [UMNK88_4403]

Genes: UMNK88_1966, UMNK88_3204, kbl, UMNK88_3880, UMNK88_1326, UMNK88_3607, serC, serB, UMNK88_4913, dsdA, UMNK88_3867, sdaA, tnaA, tdh